CD1A (CD1a molecule)
Signalling relations curated in SPIKE. Organism: Homo sapiens.

Interacts with: B2M (IP) [PMID 16189514]